PRNP: innate immunity interactions
Curated in InnateDB. Organism: Homo sapiens.

ADAM23 physically associates with PRNP (PRPc) (physical association). coimmunoprecipitation, epithelial cell, embryonic kidney cell line, PMID 19477226
ADAM23 physically associates with PRNP (PRPc) (physical association). pull down, epithelial cell, embryonic kidney cell line, PMID 19477226